patchoulol/alpha-guaiene/delta-guaiene synthase
KEGG ortholog K15807
Symbol: TPS177
EC: 4.2.3.70, 4.2.3.87, 4.2.3.93

Reactions catalysed
  trans,trans-Farnesyl diphosphate + H2O <=> Patchoulol + Diphosphate (R09629)

Pathways
  Sesquiterpenoid and triterpenoid biosynthesis (map00909)
